MNXR193613: reaction in the MetaNetX namespace

Reaction: 2-heptyl-1-hydroxy-4(1H)-quinolinone = 2-heptyl-4-hydroxyquinoline N-oxide
Mass and charge balanced.
Compounds:
- 2-heptyl-1-hydroxy-4(1H)-quinolinone (MNXM1364478; chebi:157768), C16H21NO2, charge 0, SMILES CCCCCCCC1=CC(=O)C2=C(C=CC=C2)N1O
- 2-heptyl-4-hydroxyquinoline N-oxide (MNXM1364479; chebi:28362), C16H21NO2, charge 0, SMILES CCCCCCCC1=CC(O)=C2C=CC=CC2=[N+]1[O-]

The same reaction in each source database:
- MetaCyc RXN-22028: 2-heptyl-1-hydroxy-4(1H)-quinolinone <=> 2-heptyl-4-hydroxyquinoline N-oxide
